Reaction: L-Histidine + S-Adenosyl-L-methionine <-> S-Adenosyl-L-homocysteine + N(pai)-Methyl-L-histidine (SABIO-RK)
Pathways: Histidine metabolism; Metabolic pathways
KEGG Reaction: R01159